One subsystem of OptFlux repository model iHZ565, a genome-scale metabolic model of Sinorhizobium meliloti 1021: 15 reactions and 14 genes.

1. homoserine O-succinyltransferase, EC 2.3.1.46
   L-Homoserine + Succinyl-CoA -> CoA + O-Succinyl-L-homoserine  (cytosol)
   Genes: SMc03797

2. O-succinylhomoserine lyase (elimination), reversible, EC 2.5.1.48
   H2O + O-Succinyl-L-homoserine <-> 2-Oxobutanoate + H+ + Ammonium + Succinate  (cytosol)
   Genes: SMc02595

3. O-Succinyl-L-homoserine succinate-lyase (adding cysteine), EC 2.5.1.48
   sulfide + O-Succinyl-L-homoserine <-> L-Homocysteine + Succinate  (cytosol)
   Genes: (SMc02595) or (SMc02217)

4. adenosylhomocysteinase, EC 3.3.1.1
   S-Adenosyl-L-homocysteine + H2O <-> Adenosine + L-Homocysteine  (cytosol)
   Genes: SMc02755

5. methionine synthase, EC 2.1.1.13
   5-Methyltetrahydrofolate + L-Homocysteine -> H+ + L-Methionine + 5,6,7,8-Tetrahydrofolate  (cytosol)
   Genes: (SMc03112) or (SMc04325)

6. methionine adenosyltransferase, EC 2.5.1.6
   ATP + H2O + L-Methionine -> S-Adenosyl-L-methionine + Phosphate + Diphosphate  (cytosol)
   Genes: SMc01109

7. homocysteine S-methyltransferase, EC 2.1.1.13
   S-Adenosyl-L-methionine + L-Homocysteine -> S-Adenosyl-L-homocysteine + H+ + L-Methionine  (cytosol)
   Genes: (SMc03112) or (SMc04325)

8. S-adenosylhomocysteine nucleosidase, EC 3.2.2.9
   S-Adenosyl-L-homocysteine + H2O -> Adenine + S-Ribosyl-L-homocysteine  (cytosol)
   Genes: SMc00395

9. Methionyl-tRNA synthetase, EC 6.1.1.10
   ATP + L-Methionine + tRNA(Met) -> AMP + L-Methionyl-tRNA (Met) + Diphosphate  (cytosol)
   Genes: SMc01192

10. Methionyl-tRNA formyltransferase, EC 2.1.2.9
   10-Formyltetrahydrofolate + L-Methionyl-tRNA (Met) -> N-Formylmethionyl-tRNA + H+ + 5,6,7,8-Tetrahydrofolate  (cytosol)
   Genes: SMc01100

11. DNA (cytosine-5-)-methyltransferase, EC 2.1.1.37
   S-Adenosyl-L-methionine + DNA -> S-Adenosyl-L-homocysteine + DNA 5-methylcytosine + H+  (cytosol)
   Genes: SMc03763

12. O-succinylhomoserine lyase (L-cysteine), EC 2.5.1.48
   L-Cysteine + O-Succinyl-L-homoserine -> L-Cystathionine + H+ + Succinate  (cytosol)
   Genes: SMc02595

13. cystathionine b-lyase, EC 4.4.1.8
   L-Cystathionine + H2O -> L-Homocysteine + Ammonium + Pyruvate  (cytosol)
   Genes: SMc02117

14. metb1 (rev), EC 4.4.1.11
   O-Acetyl-L-homoserine + L-Cysteine <-> Acetate + L-Cystathionine + H+  (cytosol)
   Genes: SMc01666

15. L-Serine hydro-lyase (adding homocysteine), EC 4.2.1.22
   H+ + sulfide + L-Serine -> L-Cysteine + H2O  (cytosol)
   Genes: SMc04146

Subsystem: Cysteine and Methionine Metabolism